Core molecular mechanism of ferroptosis: (a) Schematic representation of ferroptosis as an antagonism between drivers and defense systems
Ferroptosis, a Distinct Form of Cell Death, and Research Progress on Its Modulators. Junwei Chen, et al. Pharmaceuticals (Basel). 2025 Dec;18(12). PMC12736151, F2

The core molecular mechanism of ferroptosis: (a) Schematic representation of ferroptosis as an antagonism between drivers and defense systems. Disruption of this balance triggers ferroptosis. The red upward and blue downward arrows denote promoting and inhibitory effects on ferroptosis, respectively. (b) Detailed intracellular signaling pathways regulating ferroptosis, including key molecular components and their functional interactions. Created in BioRender. Chen, J. (2025) https://BioRender.com/jdt977b (accessed on 4 August 2025)

Candidate Homo sapiens genes, from OCR of the figure and alias matching: GPX4, TF, TPD52, ACSL4, LPCAT3, POR, FTL, SLC3A2
